MNXR144653: cardiolipin synthase, yeast-specific, mitochondrial

Reaction: 100 CMP (MNXM1103302) + Cardiolipin (MNXM731150) = Phosphatidylglycerol (MNXM725992) + CDP-diacylglycerol (MNXM732256)
Not balanced or not checked.
Compounds:
- CMP (MNXM1103302; chebi:60377), C9H12N3O8P, charge -2, SMILES NC1=NC(=O)N([C@@H]2O[C@H](COP(=O)([O-])[O-])[C@@H](O)[C@H]2O)C=C1
- Cardiolipin (MNXM731150; seedM:cpd12801), C13H16O17P2*4, charge -2, SMILES [*]C(=O)OC[C@H](COP(=O)([O-])OCC(O)COP(=O)([O-])OC[C@@H](COC([*])=O)OC([*])=O)OC([*])=O
- Phosphatidylglycerol (MNXM725992; seedM:cpd11652), C8H12O10P*2, charge -1, SMILES [*]C(=O)OC[C@H](COP(=O)([O-])OC[C@@H](O)CO)OC([*])=O
- CDP-diacylglycerol (MNXM732256; seedM:cpd11427), C14H17N3O15P2*2, charge -2, SMILES [*]C(=O)OC[C@H](COP(=O)([O-])OP(=O)([O-])OC[C@H]1O[C@@H](N2C=CC(N)=NC2=O)[C@H](O)[C@@H]1O)OC([*])=O

The same reaction in each source database:
- ModelSEED rxn09553 (cardiolipin synthase, yeast-specific, mitochondrial; CLPNSm_SC; cardiolipin synthase, yeast-specific): 0.01 CDP-diacylglycerol + 0.01 Phosphatidylglycerol = CMP + 0.01 Cardiolipin
